nefazodone
Danio rerio, Comparative Toxicogenomics Database, MeSH C051752

Nefazodone results in decreased expression of mRNA:
- fabp10a (PMID 25663337)

Effects on cell and tissue processes:
- nefazodone affects embryonic organ development, in Embryo, Nonmammalian, Spine (PMID 25663337)
